Target: ectonucleotide pyrophosphatase/phosphodiesterase 1
Class: enzyme
Family: Cyclic GMP-AMP turnover
Genes: human ENPP1; mouse Enpp1; rat Enpp1

Ligands:
1. ENPP1 inhibitor 27 (inhibitor, inhibition; pIC50 8.9; human; PMID 39270452)
2. ENPP1 inhibitor 29f (inhibitor, inhibition; pIC50 7.2; human; PMID 37963811)
3. ISM5939 (inhibitor, inhibition; pIC50 9.4; human; PMID 40410143)
4. vizenpistat (inhibitor, inhibition; pIC50 8.2; human)